Reaction: 2 D-mannose + (GlcNAc)3(Man)3(Asn)1 = (GlcNAc)3(Man)5(Asn)1 + 2 H2O
Not balanced or not checked.
Compounds:
- D-mannose (MNXM1364107; chebi:4208), C6H12O6, charge 0, SMILES OC[C@H]1OC(O)[C@@H](O)[C@@H](O)[C@@H]1O
- (GlcNAc)3(Man)3(Asn)1 (MNXM729128; seedM:cpd21511)
- (GlcNAc)3(Man)5(Asn)1 (MNXM728414; seedM:cpd21510)
- H2O (WATER; mnx:WATER), H2O, charge 0, SMILES [H]O[H]

The same reaction in each source database:
- ModelSEED: 2 H2O + (GlcNAc)3(Man)5(Asn)1 = 2 D-Mannose + (GlcNAc)3(Man)3(Asn)1

Names: R_R05984_c

Source identifiers: ModelSEED rxn31493
MetaNetX MNXR179836
